# CCL7 (MCP-3)
Organism: Homo sapiens

Receptors in cell-cell communication lists:
CCR 1/5: listed by Kirouac 2010